Transcriptional Machinery of the Hippo Signaling Pathway
The Hippo Signaling Pathway in Development and Disease. Yonggang Zheng, et al. Dev Cell. ;50(3):264-282. PMC6748048, F2

When Hippo signaling is low, Yki/YAP/TAZ enter the nucleus, where they use their N-terminal homology (NH) domain to interact with the C-terminal domain of the DNA-binding transcriptional factor Sd/TEAD. The DNA-binding TEA domain of Sd/TEAD targets the Yki/YAP/TAZ-Sd/TEAD complex to Hippo Responsive Elements (HREs) of target genes, where Yki/YAP/TAZ activate target gene transcription by recruiting multiple transcriptional complexes, including the Trr (MLL3/4 in mammals) H3K4 methyltranferase complex (through direct binding of its NcoA6 subunit), the ATP-dependent SWI/SNF chromatin remodeling complex, and the Mediator complex. When Hippo signaling is high, Yki/YAP/TAZ are sequestered in the cytoplasm and Sd/TEAD instead interacts with Tgi/VGLL4 and other unknown corepressors to repress target gene transcription.
